Pathway: hydrogen sulfide biosynthesis
Organism: Bacteroides fragilis (strain ATCC 25285 / DSM 2151 / CCUG 4856 / JCM 11019 / LMG 10263 / NCTC 9343 / Onslow / VPI 2553 / EN-2)

Class: Sulfur metabolism

Sub-pathway: sulfite from sulfate
Step 1 of 3: Sulfate adenylyltransferase subunit 2, gene cysD (BF1676), UniProt Q5LES4, EC 2.7.7.4
  sulfate + ATP + H(+) = adenosine 5'-phosphosulfate + diphosphate [RHEA:18133]
  Evidence for the pathway: by sequence model
Step 1 of 3: Sulfate adenylyltransferase subunit 1, gene cysN (BF1677), UniProt Q5LES3, EC 2.7.7.4
  sulfate + ATP + H(+) = adenosine 5'-phosphosulfate + diphosphate [RHEA:18133]
  Evidence for the pathway: by sequence model
Step 2 of 3: Adenylyl-sulfate kinase, gene cysC (BF1675), UniProt Q5LES5, EC 2.7.1.25
  adenosine 5'-phosphosulfate + ATP = 3'-phosphoadenylyl sulfate + ADP + H(+) [RHEA:24152]
  Evidence for the pathway: by sequence model
